RHEA:15481: glycine hydroxymethyltransferase (part 1 of 3)

Enzyme classification: EC 2.1.2.1, glycine hydroxymethyltransferase
Equation: (6R)-5,10-methylene-5,6,7,8-tetrahydrofolate + glycine + H2O = (6S)-5,6,7,8-tetrahydrofolate + L-serine
Participants:
- (6R)-5,10-methylene-5,6,7,8-tetrahydrofolate [(6R)-5,10-methylenetetrahydrofolate(2−)]: CHEBI:15636; formula C20H21N7O6, charge -2; SMILES Nc1nc2c(c(=O)[nH]1)N1CN(c3ccc(C(=O)N[C@@H](CCC(=O)[O-])C(=O)[O-])cc3)C[C@H]1CN2
- glycine [glycine zwitterion]: CHEBI:57305; formula C2H5NO2, charge 0; SMILES [NH3+]CC(=O)[O-]
- H2O [water]: CHEBI:15377; formula H2O, charge 0; SMILES O
- (6S)-5,6,7,8-tetrahydrofolate [(6S)-5,6,7,8-tetrahydrofolate(2−)]: CHEBI:57453; formula C19H21N7O6, charge -2; SMILES Nc1nc2c(c(=O)[nH]1)N[C@@H](CNc1ccc(C(=O)N[C@@H](CCC(=O)[O-])C(=O)[O-])cc1)CN2
- L-serine [L-serine zwitterion]: CHEBI:33384; formula C3H7NO3, charge 0; SMILES [NH3+][C@@H](CO)C(=O)[O-]
Reaction SMILES (left to right): [H][C@]12CNC3=C(C(=O)NC(N)=N3)N1CN(C1=CC=C(C(=O)N[C@@H](CCC(=O)[O-])C(=O)[O-])C=C1)C2.[NH3+]CC(=O)[O-].[H]O[H]>>NC1=NC2=C(N[C@@H](CNC3=CC=C(C(=O)N[C@@H](CCC(=O)[O-])C(=O)[O-])C=C3)CN2)C(=O)N1.[NH3+][C@@H](CO)C(=O)[O-]
Status: approved, chemically balanced.
Gene Ontology function: GO:0004372 glycine hydroxymethyltransferase activity
Cross-references: Reactome R-HSA-5694137.5; M-CSA M0147; EcoCyc GLYOHMETRANS-RXN; MetaCyc GLYOHMETRANS-RXN; KEGG R00945

Enzymes curated in Swiss-Prot (798 proteins, 742 organisms):
- Arabidopsis thaliana (Mouse-ear cress): SHM4, Serine hydroxymethyltransferase 4 (O23254; experimental; PMID:31873125); SHM7, Serine hydroxymethyltransferase 7 (Q84WV0); SHM2, Serine hydroxymethyltransferase 2, mitochondrial (Q94C74; experimental; PMID:31873125); SHM3, Serine hydroxymethyltransferase 3, chloroplastic (Q94JQ3; experimental; PMID:20518745); SHM6, Serine hydroxymethyltransferase 6 (Q9LM59); SHM5, Serine hydroxymethyltransferase 5 (Q9SVM4); SHM1, Serine hydroxymethyltransferase 1, mitochondrial (Q9SZJ5; experimental; PMID:21976482)
- Bombyx mori (Silk moth): 692975, Serine hydroxymethyltransferase (Q2F5L3; physiological direction right-to-left; experimental; PMID:31298425)
- Escherichia coli (strain K12): glyA, Serine hydroxymethyltransferase (P0A825; experimental; PMID:10858298, PMID:12773539, PMID:1517215, PMID:19883126, PMID:3891721, PMID:7925461)
- Homo sapiens (Human): SHMT1, Serine hydroxymethyltransferase, cytosolic (P34896; physiological direction left-to-right and right-to-left; experimental; PMID:24698160, PMID:30035852, PMID:38996576); SHMT2, Serine hydroxymethyltransferase, mitochondrial (P34897; physiological direction right-to-left; experimental; PMID:24075985, PMID:25619277, PMID:29364879, PMID:33015733)
- Methanosarcina barkeri (strain Fusaro / DSM 804): glyA, Serine hydroxymethyltransferase (Q46A52; experimental; PMID:15349715)
- Mycobacterium tuberculosis (strain ATCC 25618 / H37Rv): glyA2, Serine hydroxymethyltransferase 2 (P9WGI7; experimental; PMID:12913008); glyA1, Serine hydroxymethyltransferase 1 (P9WGI9; experimental; PMID:12913008)
- Oryctolagus cuniculus (Rabbit): SHMT1, Serine hydroxymethyltransferase, cytosolic (P07511; physiological direction left-to-right and right-to-left; experimental; PMID:1381582, PMID:15170323, PMID:5699057); SHMT2, Serine hydroxymethyltransferase, mitochondrial (P14519; physiological direction right-to-left; by similarity)
- Ovis aries (Sheep): SHMT1, Serine hydroxymethyltransferase, cytosolic (P35623; physiological direction left-to-right and right-to-left; experimental; PMID:7607226)
- Plasmodium falciparum (isolate 3D7): SHMT, Serine hydroxymethyltransferase (Q8I566; experimental; PMID:11071283, PMID:19591883, PMID:24914963)
- Acaryochloris marina (strain MBIC 11017): glyA, Serine hydroxymethyltransferase (B0CEI9; by sequence model)
- Acetivibrio thermocellus (strain ATCC 27405 / DSM 1237 / JCM 9322 / NBRC 103400 / NCIMB 10682 / NRRL B-4536 / VPI 7372) (Clostridium thermocellum): glyA, Serine hydroxymethyltransferase (A3DEB1; by sequence model)
- Acholeplasma laidlawii (strain PG-8A): glyA, Serine hydroxymethyltransferase (A9NEA9; by sequence model)
- Acidiphilium cryptum (strain JF-5): glyA, Serine hydroxymethyltransferase (A5G0E0; by sequence model)
- Acidithiobacillus ferrooxidans (strain ATCC 23270 / DSM 14882 / CIP 104768 / NCIMB 8455) (Ferrobacillus ferrooxidans (strain ATCC 23270)): glyA, Serine hydroxymethyltransferase (B7J439; by sequence model)
- Acidithiobacillus ferrooxidans (strain ATCC 53993 / BNL-5-31) (Leptospirillum ferrooxidans (ATCC 53993)): glyA, Serine hydroxymethyltransferase (B5ELV3; by sequence model)
- Acidobacterium capsulatum (strain ATCC 51196 / DSM 11244 / BCRC 80197 / JCM 7670 / NBRC 15755 / NCIMB 13165 / 161): glyA, Serine hydroxymethyltransferase (C1F3Q7; by sequence model)
- Acidothermus cellulolyticus (strain ATCC 43068 / DSM 8971 / 11B): glyA, Serine hydroxymethyltransferase (A0LV49; by sequence model)
- Acidovorax ebreus (strain TPSY) (Diaphorobacter sp. (strain TPSY)): glyA, Serine hydroxymethyltransferase (B9MAC8; by sequence model)
- Acidovorax sp. (strain JS42): glyA, Serine hydroxymethyltransferase (A1W6H6; by sequence model)
- Acinetobacter baumannii (strain AB0057): glyA, Serine hydroxymethyltransferase (B7I2R7; by sequence model)
- Acinetobacter baumannii (strain AB307-0294): glyA, Serine hydroxymethyltransferase (B7GZR6; by sequence model)
- Acinetobacter baumannii (strain ACICU): glyA, Serine hydroxymethyltransferase (B2HUY9; by sequence model)
- Acinetobacter baumannii (strain ATCC 17978 / DSM 105126 / CIP 53.77 / LMG 1025 / NCDC KC755 / 5377): glyA, Serine hydroxymethyltransferase (A3M736; by sequence model)
- Acinetobacter baumannii (strain AYE): glyA, Serine hydroxymethyltransferase (B0VBB3; by sequence model)
- Acinetobacter baumannii (strain SDF): glyA, Serine hydroxymethyltransferase (B0VLF5; by sequence model)
- Acinetobacter baylyi (strain ATCC 33305 / BD413 / ADP1): glyA, Serine hydroxymethyltransferase (Q6FA66; by sequence model)
- Acinetobacter radioresistens: glyA, Serine hydroxymethyltransferase (O85718; by sequence model)
- Actinobacillus pleuropneumoniae serotype 3 (strain JL03): glyA, Serine hydroxymethyltransferase (B0BSL4; by sequence model)
- Actinobacillus pleuropneumoniae serotype 5b (strain L20): glyA, Serine hydroxymethyltransferase (A3MYT3; by sequence model)
- Actinobacillus pleuropneumoniae serotype 7 (strain AP76): glyA, Serine hydroxymethyltransferase (B3H053; by sequence model)
- Actinobacillus succinogenes (strain ATCC 55618 / DSM 22257 / CCUG 43843 / 130Z): glyA, Serine hydroxymethyltransferase (A6VP23; by sequence model)
- Aeromonas hydrophila subsp. hydrophila (strain ATCC 7966 / DSM 30187 / BCRC 13018 / CCUG 14551 / JCM 1027 / KCTC 2358 / NCIMB 9240 / NCTC 8049): glyA, Serine hydroxymethyltransferase (A0KNH4; by sequence model)
- Aeromonas salmonicida (strain A449): glyA, Serine hydroxymethyltransferase (A4SJN4; by sequence model)
- Afipia carboxidovorans (strain ATCC 49405 / DSM 1227 / KCTC 32145 / OM5) (Oligotropha carboxidovorans): glyA, Serine hydroxymethyltransferase (B6JGH9; by sequence model)
- Agathobacter rectalis (strain ATCC 33656 / DSM 3377 / JCM 17463 / KCTC 5835 / VPI 0990) (Eubacterium rectale): glyA, Serine hydroxymethyltransferase (C4ZH69; by sequence model)
- Aggregatibacter actinomycetemcomitans (Actinobacillus actinomycetemcomitans) (Haemophilus actinomycetemcomitans): glyA, Serine hydroxymethyltransferase (P34894; by sequence model)
- Agrobacterium fabrum (strain C58 / ATCC 33970) (Agrobacterium tumefaciens (strain C58)): glyA2, Serine hydroxymethyltransferase 2 (Q8U7Y5; by sequence model); glyA1, Serine hydroxymethyltransferase 1 (Q8UG75; by sequence model)
- Albidiferax ferrireducens (strain ATCC BAA-621 / DSM 15236 / T118) (Rhodoferax ferrireducens): glyA, Serine hydroxymethyltransferase (Q21V29; by sequence model)
- Alcanivorax borkumensis (strain ATCC 700651 / DSM 11573 / NCIMB 13689 / SK2): glyA, Serine hydroxymethyltransferase (Q0VMH4; by sequence model)
- Aliivibrio fischeri (strain ATCC 700601 / ES114) (Vibrio fischeri): glyA, Serine hydroxymethyltransferase (Q5E706; by sequence model)
- Aliivibrio fischeri (strain MJ11) (Vibrio fischeri): glyA, Serine hydroxymethyltransferase (B5FBF0; by sequence model)
- Aliivibrio salmonicida (strain LFI1238) (Vibrio salmonicida (strain LFI1238)): glyA, Serine hydroxymethyltransferase (B6EHX0; by sequence model)
- Alkalilimnicola ehrlichii (strain ATCC BAA-1101 / DSM 17681 / MLHE-1): glyA, Serine hydroxymethyltransferase (Q0ABQ9; by sequence model)
- Alkaliphilus metalliredigens (strain QYMF): glyA, Serine hydroxymethyltransferase (A6TQQ1; by sequence model)
- Alkaliphilus oremlandii (strain OhILAs) (Clostridium oremlandii (strain OhILAs)): glyA, Serine hydroxymethyltransferase (A8MGL7; by sequence model)
- Alteromonas mediterranea (strain DSM 17117 / CIP 110805 / LMG 28347 / Deep ecotype): glyA1, Serine hydroxymethyltransferase (B4RV95; by sequence model)
- Amoebophilus asiaticus (strain 5a2): glyA, Serine hydroxymethyltransferase (B3ER62; by sequence model)
- Anaeromyxobacter dehalogenans (strain 2CP-C): glyA, Serine hydroxymethyltransferase (Q2ILI1; by sequence model)
- Anaeromyxobacter dehalogenans (strain ATCC BAA-258 / DSM 21875 / 2CP-1): glyA, Serine hydroxymethyltransferase (B8JEW9; by sequence model)
- Anaeromyxobacter sp. (strain Fw109-5): glyA, Serine hydroxymethyltransferase (A7HDY8; by sequence model)
- Anaeromyxobacter sp. (strain K): glyA, Serine hydroxymethyltransferase (B4UIM7; by sequence model)
- Anaplasma marginale (strain Florida): glyA, Serine hydroxymethyltransferase (B9KHP8; by sequence model)
- Anaplasma marginale (strain St. Maries): glyA, Serine hydroxymethyltransferase (Q5PBM8; by sequence model)
- Anaplasma phagocytophilum (strain HZ): glyA, Serine hydroxymethyltransferase (Q2GLH3; by sequence model)
- Anoxybacillus flavithermus (strain DSM 21510 / WK1): glyA, Serine hydroxymethyltransferase (B7GMG4; by sequence model)
- Aquifex aeolicus (strain VF5): glyA, Serine hydroxymethyltransferase (O66776; by sequence model)
- Aromatoleum aromaticum (strain DSM 19018 / LMG 30748 / EbN1) (Azoarcus sp. (strain EbN1)): glyA, Serine hydroxymethyltransferase (Q5P7P1; by sequence model)
- Aspergillus fumigatus (strain ATCC MYA-4609 / CBS 101355 / FGSC A1100 / Af293) (Neosartorya fumigata): shmB, Serine hydroxymethyltransferase, cytosolic (Q4WXF4; by similarity)
- Aster yellows witches'-broom phytoplasma (strain AYWB): glyA, Serine hydroxymethyltransferase (Q2NIT8; by sequence model)
- Azoarcus olearius: glyA, Serine hydroxymethyltransferase (A1K9B2; by sequence model)
- Azobacteroides pseudotrichonymphae genomovar. CFP2: glyA, Serine hydroxymethyltransferase (B6YS43; by sequence model)
- Azotobacter vinelandii (strain DJ / ATCC BAA-1303): glyA, Serine hydroxymethyltransferase (C1DEQ3; by sequence model)
- Bacillus anthracis: glyA, Serine hydroxymethyltransferase (Q81JY4; by sequence model)
- Bacillus anthracis (strain A0248): glyA, Serine hydroxymethyltransferase (C3P1G5; by sequence model)
- Bacillus anthracis (strain CDC 684 / NRRL 3495): glyA, Serine hydroxymethyltransferase (C3LFJ0; by sequence model)
- Bacillus cereus (strain 03BB102): glyA, Serine hydroxymethyltransferase (C1F0N9; by sequence model)
- Bacillus cereus (strain AH187): glyA, Serine hydroxymethyltransferase (B7HY76; by sequence model)
- Bacillus cereus (strain AH820): glyA, Serine hydroxymethyltransferase (B7JGP1; by sequence model)
- Bacillus cereus (strain ATCC 10987 / NRS 248): glyA, Serine hydroxymethyltransferase (Q72XD7; by sequence model)
- Bacillus cereus (strain ATCC 14579 / DSM 31 / CCUG 7414 / JCM 2152 / NBRC 15305 / NCIMB 9373 / NCTC 2599 / NRRL B-3711): glyA, Serine hydroxymethyltransferase (Q814V2; by sequence model)
- Bacillus cereus (strain B4264): glyA, Serine hydroxymethyltransferase (B7HFL3; by sequence model)
- Bacillus cereus (strain G9842): glyA, Serine hydroxymethyltransferase (B7IQW9; by sequence model)
- Bacillus cereus (strain Q1): glyA, Serine hydroxymethyltransferase (B9IRU8; by sequence model)
- Bacillus cereus (strain ZK / E33L): glyA, Serine hydroxymethyltransferase (Q630T3; by sequence model)
- Bacillus cytotoxicus (strain DSM 22905 / CIP 110041 / 391-98 / NVH 391-98): glyA, Serine hydroxymethyltransferase (A7GV66; by sequence model)
- Bacillus licheniformis (strain ATCC 14580 / DSM 13 / JCM 2505 / CCUG 7422 / NBRC 12200 / NCIMB 9375 / NCTC 10341 / NRRL NRS-1264 / Gibson 46): glyA, Serine hydroxymethyltransferase (Q65DW5; by sequence model)
- Bacillus mycoides (strain KBAB4) (Bacillus weihenstephanensis): glyA, Serine hydroxymethyltransferase (A9VSB4; by sequence model)
- Bacillus pumilus (strain SAFR-032): glyA, Serine hydroxymethyltransferase (A8FIC1; by sequence model)
- Bacillus subtilis (strain 168): glyA, Serine hydroxymethyltransferase (P39148; by sequence model)
- Bacillus thuringiensis (strain Al Hakam): glyA, Serine hydroxymethyltransferase (A0RLA3; by sequence model)
- Bacillus thuringiensis subsp. konkukian (strain 97-27): glyA, Serine hydroxymethyltransferase (Q6HAW9; by sequence model)
- Bacillus velezensis (strain DSM 23117 / BGSC 10A6 / LMG 26770 / FZB42) (Bacillus amyloliquefaciens subsp. plantarum): glyA, Serine hydroxymethyltransferase (A7Z9Q9; by sequence model)
- Bacteroides fragilis (strain ATCC 25285 / DSM 2151 / CCUG 4856 / JCM 11019 / LMG 10263 / NCTC 9343 / Onslow / VPI 2553 / EN-2): glyA, Serine hydroxymethyltransferase (Q5LD58; by sequence model)
- Bacteroides fragilis (strain YCH46): glyA, Serine hydroxymethyltransferase (Q64U78; by sequence model)
- Bacteroides thetaiotaomicron (strain ATCC 29148 / DSM 2079 / JCM 5827 / CCUG 10774 / NCTC 10582 / VPI-5482 / E50): glyA, Serine hydroxymethyltransferase (Q8A9S7; by sequence model)
- Bartonella bacilliformis (strain ATCC 35685 / KC583 / Herrer 020/F12,63): glyA, Serine hydroxymethyltransferase (A1USI0; by sequence model)
- Bartonella henselae (strain ATCC 49882 / DSM 28221 / CCUG 30454 / Houston 1) (Rochalimaea henselae): glyA, Serine hydroxymethyltransferase (Q6G3L3; by sequence model)
- Bartonella quintana (strain Toulouse) (Rochalimaea quintana): glyA, Serine hydroxymethyltransferase (Q6G009; by sequence model)
- Bartonella tribocorum (strain DSM 28219 / CCUG 45778 / CIP 105476 / IBS 506): glyA, Serine hydroxymethyltransferase (A9IVC5; by sequence model)
- Baumannia cicadellinicola subsp. Homalodisca coagulata: glyA, Serine hydroxymethyltransferase (Q1LU81; by sequence model)
- Bdellovibrio bacteriovorus (strain ATCC 15356 / DSM 50701 / NCIMB 9529 / HD100): glyA, Serine hydroxymethyltransferase (Q6MLK1; by sequence model)
- Beijerinckia indica subsp. indica (strain ATCC 9039 / DSM 1715 / NCIMB 8712): glyA, Serine hydroxymethyltransferase (B2IJJ3; by sequence model)
- Bifidobacterium adolescentis (strain ATCC 15703 / DSM 20083 / NCTC 11814 / E194a): glyA, Serine hydroxymethyltransferase (A1A1V0; by sequence model)
- Bifidobacterium longum subsp. infantis (strain ATCC 15697 / DSM 20088 / JCM 1222 / NCTC 11817 / S12): glyA, Serine hydroxymethyltransferase (B7GTL3; by sequence model)
- Blochmanniella floridana: glyA, Serine hydroxymethyltransferase (Q7VRR4; by sequence model)
- Blochmanniella pennsylvanica (strain BPEN): glyA, Serine hydroxymethyltransferase (Q492D5; by sequence model)
- Bordetella avium (strain 197N): glyA, Serine hydroxymethyltransferase (Q2KV15; by sequence model)
- Bordetella bronchiseptica (strain ATCC BAA-588 / NCTC 13252 / RB50) (Alcaligenes bronchisepticus): glyA2, Serine hydroxymethyltransferase 2 (Q7WFD2; by sequence model); glyA1, Serine hydroxymethyltransferase 1 (Q7WPH6; by sequence model)
- Bordetella parapertussis (strain 12822 / ATCC BAA-587 / NCTC 13253): glyA1, Serine hydroxymethyltransferase 1 (Q7W1I6; by sequence model); glyA2, Serine hydroxymethyltransferase 2 (Q7W400; by sequence model)
- Bordetella pertussis (strain Tohama I / ATCC BAA-589 / NCTC 13251): glyA, Serine hydroxymethyltransferase (Q7VUW7; by sequence model)
- Bordetella petrii (strain ATCC BAA-461 / DSM 12804 / CCUG 43448 / CIP 107267 / Se-1111R): glyA, Serine hydroxymethyltransferase (A9I292; by sequence model)
- Borrelia duttonii (strain Ly): glyA, Serine hydroxymethyltransferase (B5RMF3; by sequence model)
- Borrelia garinii subsp. bavariensis (strain ATCC BAA-2496 / DSM 23469 / PBi) (Borreliella bavariensis): glyA, Serine hydroxymethyltransferase (Q660S1; by sequence model)
- Borrelia hermsii (strain HS1 / DAH): glyA, Serine hydroxymethyltransferase (B2S0U9; by sequence model)
- Borrelia recurrentis (strain A1): glyA, Serine hydroxymethyltransferase (B5RPU9; by sequence model)
- Borrelia turicatae (strain 91E135): glyA, Serine hydroxymethyltransferase (A1R032; by sequence model)
- Borreliella afzelii (strain PKo) (Borrelia afzelii): glyA, Serine hydroxymethyltransferase (Q0SMQ5; by sequence model)
- Borreliella burgdorferi (strain ATCC 35210 / DSM 4680 / CIP 102532 / B31) (Borrelia burgdorferi): glyA, Serine hydroxymethyltransferase (O51547; by sequence model)
- Borreliella burgdorferi (strain ZS7) (Borrelia burgdorferi): glyA, Serine hydroxymethyltransferase (B7J2G3; by sequence model)
- Bos taurus (Bovine): SHMT2, Serine hydroxymethyltransferase, mitochondrial (Q3SZ20; physiological direction right-to-left; by similarity); SHMT1, Serine hydroxymethyltransferase, cytosolic (Q5E9P9; physiological direction left-to-right and right-to-left; by similarity)
- Bradyrhizobium diazoefficiens (strain JCM 10833 / BCRC 13528 / IAM 13628 / NBRC 14792 / USDA 110): glyA, Serine hydroxymethyltransferase (P24060; by sequence model)
- Bradyrhizobium sp. (strain BTAi1 / ATCC BAA-1182): glyA, Serine hydroxymethyltransferase (A5EKI3; by sequence model)
- Bradyrhizobium sp. (strain ORS 278): glyA, Serine hydroxymethyltransferase (A4YW97; by sequence model)
- Brucella abortus (strain 2308): glyA, Serine hydroxymethyltransferase (Q2YN95; by sequence model)
- Brucella abortus (strain S19): glyA, Serine hydroxymethyltransferase (B2S513; by sequence model)
- Brucella abortus biovar 1 (strain 9-941): glyA, Serine hydroxymethyltransferase (Q57DY5; by sequence model)
- Brucella anthropi (strain ATCC 49188 / DSM 6882 / CCUG 24695 / JCM 21032 / LMG 3331 / NBRC 15819 / NCTC 12168 / Alc 37) (Ochrobactrum anthropi): glyA, Serine hydroxymethyltransferase (A6X1Y9; by sequence model)
- Brucella canis (strain ATCC 23365 / NCTC 10854 / RM-666): glyA, Serine hydroxymethyltransferase (A9MAE5; by sequence model)
- Brucella melitensis biotype 1 (strain ATCC 23456 / CCUG 17765 / NCTC 10094 / 16M): glyA, Serine hydroxymethyltransferase (Q8YGG7; by sequence model)
- Brucella melitensis biotype 2 (strain ATCC 23457): glyA, Serine hydroxymethyltransferase (C0RIA2; by sequence model)
- Brucella ovis (strain ATCC 25840 / 63/290 / NCTC 10512): glyA, Serine hydroxymethyltransferase (A5VPU7; by sequence model)
- Brucella suis (strain ATCC 23445 / NCTC 10510): glyA, Serine hydroxymethyltransferase (B0CL90; by sequence model)
- Brucella suis biovar 1 (strain 1330): glyA, Serine hydroxymethyltransferase (Q8G1F1; by sequence model)
- Buchnera aphidicola subsp. Acyrthosiphon pisum (strain 5A): glyA, Serine hydroxymethyltransferase (B8D981; by sequence model)
- Buchnera aphidicola subsp. Acyrthosiphon pisum (strain APS) (Acyrthosiphon pisum symbiotic bacterium): glyA, Serine hydroxymethyltransferase (P57376; by sequence model)
- Buchnera aphidicola subsp. Baizongia pistaciae (strain Bp): glyA, Serine hydroxymethyltransferase (P59432; by sequence model)
- Buchnera aphidicola subsp. Cinara cedri (strain Cc): glyA, Serine hydroxymethyltransferase (Q057P9; by sequence model)
- Buchnera aphidicola subsp. Schizaphis graminum (strain Sg): glyA, Serine hydroxymethyltransferase (Q8K9P2; by sequence model)
- Burkholderia lata (strain ATCC 17760 / DSM 23089 / LMG 22485 / NCIMB 9086 / R18194 / 383): glyA2, Serine hydroxymethyltransferase 2 (Q391K1; by sequence model); glyA1, Serine hydroxymethyltransferase 1 (Q39A26; by sequence model); glyA3, Serine hydroxymethyltransferase 3 (Q39J72; by sequence model)
- Burkholderia mallei (strain ATCC 23344): glyA2, Serine hydroxymethyltransferase 2 (Q62DI5; by sequence model); glyA1, Serine hydroxymethyltransferase 1 (Q62I16; by sequence model)
- Burkholderia pseudomallei (strain 1710b): glyA2, Serine hydroxymethyltransferase 2 (Q3JGP5; by sequence model); glyA1, Serine hydroxymethyltransferase 1 (Q3JP81; by sequence model)
- Burkholderia pseudomallei (strain K96243): glyA2, Serine hydroxymethyltransferase 2 (Q63MV1; by sequence model); glyA1, Serine hydroxymethyltransferase 1 (Q63RB4; by sequence model)
- Burkholderia thailandensis (strain ATCC 700388 / DSM 13276 / CCUG 48851 / CIP 106301 / E264): glyA1, Serine hydroxymethyltransferase 1 (Q2SYS4; by sequence model); glyA2, Serine hydroxymethyltransferase 2 (Q2T437; by sequence model)
- Caenorhabditis briggsae: mel-32, Serine hydroxymethyltransferase (Q60V73; curator inference)
- Caenorhabditis elegans: mel-32, Serine hydroxymethyltransferase (P50432)
- Caldanaerobacter subterraneus subsp. tengcongensis (strain DSM 15242 / JCM 11007 / NBRC 100824 / MB4) (Thermoanaerobacter tengcongensis): glyA, Serine hydroxymethyltransferase (Q8R887; by sequence model)
- Caldicellulosiruptor bescii (strain ATCC BAA-1888 / DSM 6725 / KCTC 15123 / Z-1320) (Anaerocellum thermophilum): glyA, Serine hydroxymethyltransferase (B9MR57; by sequence model)
- Caldicellulosiruptor saccharolyticus (strain ATCC 43494 / DSM 8903 / Tp8T 6331): glyA, Serine hydroxymethyltransferase (A4XL61; by sequence model)
- Campylobacter concisus (strain 13826): glyA, Serine hydroxymethyltransferase (A7ZFA4; by sequence model)
- Campylobacter curvus (strain 525.92): glyA, Serine hydroxymethyltransferase (A7GX48; by sequence model)
- Campylobacter fetus subsp. fetus (strain 82-40): glyA, Serine hydroxymethyltransferase (A0RQ16; by sequence model)
- Campylobacter hominis (strain ATCC BAA-381 / DSM 21671 / CCUG 45161 / LMG 19568 / NCTC 13146 / CH001A): glyA, Serine hydroxymethyltransferase (A7I3S9; by sequence model)
- Campylobacter jejuni (strain RM1221): glyA, Serine hydroxymethyltransferase (Q5HW65; by sequence model)
- Campylobacter jejuni subsp. doylei (strain ATCC BAA-1458 / RM4099 / 269.97): glyA, Serine hydroxymethyltransferase (A7H4X6; by sequence model)
- Campylobacter jejuni subsp. jejuni serotype O:2 (strain ATCC 700819 / NCTC 11168): glyA, Serine hydroxymethyltransferase (P24531; by sequence model)
- Campylobacter jejuni subsp. jejuni serotype O:23/36 (strain 81-176): glyA, Serine hydroxymethyltransferase (A1VYC2; by sequence model)
- Campylobacter jejuni subsp. jejuni serotype O:6 (strain 81116 / NCTC 11828): glyA, Serine hydroxymethyltransferase (A8FKI9; by sequence model)
- Candida albicans (Yeast): SHM1, Serine hydroxymethyltransferase, mitochondrial (O13425)
- Candida albicans (strain SC5314 / ATCC MYA-2876) (Yeast): SHM2, Serine hydroxymethyltransferase, cytosolic (O13426)
- Candida glabrata (strain ATCC 2001 / BCRC 20586 / JCM 3761 / NBRC 0622 / NRRL Y-65 / CBS 138) (Yeast) (Nakaseomyces glabratus): SHM1, Serine hydroxymethyltransferase, mitochondrial (Q6FQ44); SHM2, Serine hydroxymethyltransferase, cytosolic (Q6FUP6)
- Carboxydothermus hydrogenoformans (strain ATCC BAA-161 / DSM 6008 / Z-2901): glyA, Serine hydroxymethyltransferase (Q3A934; by sequence model)
- Caulobacter sp. (strain K31): glyA, Serine hydroxymethyltransferase (B0T1I5; by sequence model)
- Caulobacter vibrioides (strain ATCC 19089 / CIP 103742 / CB 15) (Caulobacter crescentus): glyA, Serine hydroxymethyltransferase (Q9A8J6; by sequence model)
- Cellvibrio japonicus (strain Ueda107) (Pseudomonas fluorescens subsp. cellulosa): glyA, Serine hydroxymethyltransferase (B3PBD6; by sequence model)
- Cereibacter sphaeroides (strain ATCC 17023 / DSM 158 / JCM 6121 / CCUG 31486 / LMG 2827 / NBRC 12203 / NCIMB 8253 / ATH 2.4.1.) (Rhodobacter sphaeroides): glyA, Serine hydroxymethyltransferase (Q3IZN2; by sequence model)
- Chlamydia abortus (strain DSM 27085 / S26/3) (Chlamydophila abortus): glyA, Serine hydroxymethyltransferase (Q5L6P4; by sequence model)
- Chlamydia caviae (strain ATCC VR-813 / DSM 19441 / 03DC25 / GPIC) (Chlamydophila caviae): glyA, Serine hydroxymethyltransferase (Q824C8; by sequence model)
- Chlamydia felis (strain Fe/C-56) (Chlamydophila felis): glyA, Serine hydroxymethyltransferase (Q253I4; by sequence model)
- Chlamydia muridarum (strain MoPn / Nigg): glyA, Serine hydroxymethyltransferase (Q9PJW0; by sequence model)
- Chlamydia pneumoniae (Chlamydophila pneumoniae): glyA, Serine hydroxymethyltransferase (Q9Z831; by sequence model)
- Chlamydia trachomatis serovar A (strain ATCC VR-571B / DSM 19440 / HAR-13): glyA, Serine hydroxymethyltransferase (Q3KLR8; by sequence model)
- Chlamydia trachomatis serovar D (strain ATCC VR-885 / DSM 19411 / UW-3/Cx): glyA, Serine hydroxymethyltransferase (O84439; by sequence model)
- Chlamydia trachomatis serovar L2 (strain ATCC VR-902B / DSM 19102 / 434/Bu): glyA, Serine hydroxymethyltransferase (B0B804; by sequence model)
- Chlamydia trachomatis serovar L2b (strain UCH-1/proctitis): glyA, Serine hydroxymethyltransferase (B0BC69; by sequence model)
- Chlorobaculum parvum (strain DSM 263 / NCIMB 8327) (Chlorobium vibrioforme subsp. thiosulfatophilum): glyA, Serine hydroxymethyltransferase (B3QPR3; by sequence model)
- Chlorobaculum tepidum (strain ATCC 49652 / DSM 12025 / NBRC 103806 / TLS) (Chlorobium tepidum): glyA, Serine hydroxymethyltransferase (Q8KC36; by sequence model)
- Chlorobium chlorochromatii (strain CaD3): glyA, Serine hydroxymethyltransferase (Q3APN5; by sequence model)
- Chlorobium limicola (strain DSM 245 / NBRC 103803 / 6330): glyA, Serine hydroxymethyltransferase (B3EFN5; by sequence model)
- Chlorobium luteolum (strain DSM 273 / BCRC 81028 / 2530) (Pelodictyon luteolum): glyA, Serine hydroxymethyltransferase (Q3B2I7; by sequence model)
- Chlorobium phaeobacteroides (strain BS1): glyA, Serine hydroxymethyltransferase (B3EMW0; by sequence model)
- Chlorobium phaeobacteroides (strain DSM 266 / SMG 266 / 2430): glyA, Serine hydroxymethyltransferase (A1BE30; by sequence model)
- Chlorobium phaeovibrioides (strain DSM 265 / 1930) (Prosthecochloris vibrioformis (strain DSM 265)): glyA, Serine hydroxymethyltransferase (A4SFY3; by sequence model)
- Chloroflexus aggregans (strain MD-66 / DSM 9485): glyA, Serine hydroxymethyltransferase (B8G933; by sequence model)
- Chloroflexus aurantiacus (strain ATCC 29364 / DSM 637 / Y-400-fl): glyA, Serine hydroxymethyltransferase (B9LKK8; by sequence model)
- Chloroflexus aurantiacus (strain ATCC 29366 / DSM 635 / J-10-fl): glyA, Serine hydroxymethyltransferase (A9WI58; by sequence model)
- Chloroherpeton thalassium (strain ATCC 35110 / GB-78): glyA, Serine hydroxymethyltransferase (B3QUG2; by sequence model)
- Christiangramia forsetii (strain DSM 17595 / CGMCC 1.15422 / KT0803) (Gramella forsetii): glyA, Serine hydroxymethyltransferase (A0M3N2; by sequence model)
- Chromobacterium violaceum (strain ATCC 12472 / DSM 30191 / JCM 1249 / CCUG 213 / NBRC 12614 / NCIMB 9131 / NCTC 9757 / MK): glyA, Serine hydroxymethyltransferase (Q7NYI8; by sequence model)
- Chromohalobacter israelensis (strain ATCC BAA-138 / DSM 3043 / CIP 106854 / NCIMB 13768 / 1H11) (Chromohalobacter salexigens): glyA, Serine hydroxymethyltransferase (Q1QU94; by sequence model)
- Citrifermentans bemidjiense (strain ATCC BAA-1014 / DSM 16622 / JCM 12645 / Bem) (Geobacter bemidjiensis): glyA, Serine hydroxymethyltransferase (B5E8U0; by sequence model)
- Citrobacter koseri (strain ATCC BAA-895 / CDC 4225-83 / SGSC4696): glyA, Serine hydroxymethyltransferase (A8AD38; by sequence model)
- Clavibacter michiganensis subsp. michiganensis (strain NCPPB 382): glyA, Serine hydroxymethyltransferase (A5CU18; by sequence model)
- Clavibacter sepedonicus (Clavibacter michiganensis subsp. sepedonicus): glyA, Serine hydroxymethyltransferase (B0RDR3; by sequence model)
- Clostridioides difficile (strain 630) (Peptoclostridium difficile): glyA, Serine hydroxymethyltransferase (Q183G0; by sequence model)
- Clostridium acetobutylicum (strain ATCC 824 / DSM 792 / JCM 1419 / IAM 19013 / LMG 5710 / NBRC 13948 / NRRL B-527 / VKM B-1787 / 2291 / W): glyA, Serine hydroxymethyltransferase (Q97GV1; by sequence model)
- Clostridium beijerinckii (strain ATCC 51743 / NCIMB 8052) (Clostridium acetobutylicum): glyA, Serine hydroxymethyltransferase (A6LUK9; by sequence model)
- Clostridium botulinum (strain 657 / Type Ba4): glyA, Serine hydroxymethyltransferase (C3L181; by sequence model)
- Clostridium botulinum (strain ATCC 19397 / Type A): glyA, Serine hydroxymethyltransferase (A7FWM6; by sequence model)
- Clostridium botulinum (strain Alaska E43 / Type E3): glyA, Serine hydroxymethyltransferase (B2V398; by sequence model)
- Clostridium botulinum (strain Eklund 17B / Type B): glyA, Serine hydroxymethyltransferase (B2TN52; by sequence model)
- Clostridium botulinum (strain Hall / ATCC 3502 / NCTC 13319 / Type A): glyA, Serine hydroxymethyltransferase (A5I526; by sequence model)
- Clostridium botulinum (strain Kyoto / Type A2): glyA, Serine hydroxymethyltransferase (C1FTF1; by sequence model)
- Clostridium botulinum (strain Langeland / NCTC 10281 / Type F): glyA, Serine hydroxymethyltransferase (A7GGI2; by sequence model)
- Clostridium botulinum (strain Loch Maree / Type A3): glyA, Serine hydroxymethyltransferase (B1KXQ5; by sequence model)
- Clostridium botulinum (strain Okra / Type B1): glyA, Serine hydroxymethyltransferase (B1IJJ8; by sequence model)
- Clostridium kluyveri (strain ATCC 8527 / DSM 555 / NBRC 12016 / NCIMB 10680 / K1): glyA, Serine hydroxymethyltransferase (A5N7P5; by sequence model)
- Clostridium kluyveri (strain NBRC 12016): glyA, Serine hydroxymethyltransferase (B9E156; by sequence model)
- Clostridium novyi (strain NT): glyA, Serine hydroxymethyltransferase (A0PZX4; by sequence model)
- Clostridium perfringens (strain 13 / Type A): glyA, Serine hydroxymethyltransferase (Q8XJ32; by sequence model)
- Clostridium perfringens (strain ATCC 13124 / DSM 756 / JCM 1290 / NCIMB 6125 / NCTC 8237 / Type A): glyA, Serine hydroxymethyltransferase (Q0TP32; by sequence model)
- Clostridium perfringens (strain SM101 / Type A): glyA, Serine hydroxymethyltransferase (Q0SRQ2; by sequence model)
- Colwellia psychrerythraea (strain 34H / ATCC BAA-681) (Vibrio psychroerythus): glyA4, Serine hydroxymethyltransferase 4 (Q47WY2; by sequence model); glyA3, Serine hydroxymethyltransferase 3 (Q47XG4; by sequence model); glyA2, Serine hydroxymethyltransferase 2 (Q481S6; by sequence model); glyA1, Serine hydroxymethyltransferase 1 (Q488N6; by sequence model)
- Coprothermobacter proteolyticus (strain ATCC 35245 / DSM 5265 / OCM 4 / BT): glyA, Serine hydroxymethyltransferase (B5Y8G6; by sequence model)
- Corynebacterium diphtheriae (strain ATCC 700971 / NCTC 13129 / Biotype gravis): glyA, Serine hydroxymethyltransferase (Q6NI47; by sequence model)
- Corynebacterium efficiens (strain DSM 44549 / YS-314 / AJ 12310 / JCM 11189 / NBRC 100395): glyA, Serine hydroxymethyltransferase (Q8FQR1; by sequence model)
- Corynebacterium glutamicum (strain ATCC 13032 / DSM 20300 / JCM 1318 / BCRC 11384 / CCUG 27702 / LMG 3730 / NBRC 12168 / NCIMB 10025 / NRRL B-2784 / 534): glyA, Serine hydroxymethyltransferase (Q93PM7; by sequence model)
- Corynebacterium glutamicum (strain R): glyA, Serine hydroxymethyltransferase (A4QCW6; by sequence model)
- Corynebacterium jeikeium (strain K411): glyA, Serine hydroxymethyltransferase (Q4JU69; by sequence model)
- Corynebacterium sp. (strain P-1): glyA, Serine hydroxymethyltransferase (P50434; by sequence model)
- Corynebacterium urealyticum (strain ATCC 43042 / DSM 7109): glyA, Serine hydroxymethyltransferase (B1VFM5; by sequence model)
- Coxiella burnetii (strain CbuG_Q212) (Coxiella burnetii (strain Q212)): glyA, Serine hydroxymethyltransferase (B6IZ80; by sequence model)
- Coxiella burnetii (strain CbuK_Q154) (Coxiella burnetii (strain Q154)): glyA, Serine hydroxymethyltransferase (B6J8Q9; by sequence model)
- Coxiella burnetii (strain Dugway 5J108-111): glyA, Serine hydroxymethyltransferase (A9KBN4; by sequence model)
- Coxiella burnetii (strain RSA 331 / Henzerling II): glyA, Serine hydroxymethyltransferase (A9N8T8; by sequence model)
- Coxiella burnetii (strain RSA 493 / Nine Mile phase I): glyA, Serine hydroxymethyltransferase (Q83BT3; by sequence model)
- Crocosphaera subtropica (strain ATCC 51142 / BH68) (Cyanothece sp. (strain ATCC 51142)): glyA, Serine hydroxymethyltransferase (B1WPY4; by sequence model)
- Cronobacter sakazakii (strain ATCC BAA-894) (Enterobacter sakazakii): glyA, Serine hydroxymethyltransferase (A7MGY5; by sequence model)
- Cupriavidus necator (strain ATCC 17699 / DSM 428 / KCTC 22496 / NCIMB 10442 / H16 / Stanier 337) (Ralstonia eutropha): glyA, Serine hydroxymethyltransferase (Q0K7W0; by sequence model)
- Cupriavidus pinatubonensis (strain JMP 134 / LMG 1197) (Cupriavidus necator (strain JMP 134)): glyA2, Serine hydroxymethyltransferase 2 (Q46RR4; by sequence model); glyA1, Serine hydroxymethyltransferase 1 (Q474L3; by sequence model)
- Cupriavidus taiwanensis (strain DSM 17343 / BCRC 17206 / CCUG 44338 / CIP 107171 / LMG 19424 / R1) (Ralstonia taiwanensis (strain LMG 19424)): glyA, Serine hydroxymethyltransferase (B3R5S0; by sequence model)
- Cutibacterium acnes (strain DSM 16379 / KPA171202) (Propionibacterium acnes): glyA, Serine hydroxymethyltransferase (Q6AAU3; by sequence model)
- Cyanothece sp. (strain PCC 7425 / ATCC 29141): glyA, Serine hydroxymethyltransferase (B8HR59; by sequence model)
- Cytophaga hutchinsonii (strain ATCC 33406 / DSM 1761 / CIP 103989 / NBRC 15051 / NCIMB 9469 / D465): glyA, Serine hydroxymethyltransferase (Q11NZ7; by sequence model)
- Dechloromonas aromatica (strain RCB): glyA, Serine hydroxymethyltransferase (Q47IH1; by sequence model)
- Dehalococcoides mccartyi (strain ATCC BAA-2100 / JCM 16839 / KCTC 5957 / BAV1): glyA, Serine hydroxymethyltransferase (A5FS31; by sequence model)
- Dehalococcoides mccartyi (strain ATCC BAA-2266 / KCTC 15142 / 195) (Dehalococcoides ethenogenes (strain 195)): glyA, Serine hydroxymethyltransferase (Q3Z9B9; by sequence model)
- Dehalococcoides mccartyi (strain CBDB1): glyA, Serine hydroxymethyltransferase (Q3ZZG3; by sequence model)
- Deinococcus deserti (strain DSM 17065 / CIP 109153 / LMG 22923 / VCD115): glyA, Serine hydroxymethyltransferase (C1CYT8; by sequence model)
- Deinococcus geothermalis (strain DSM 11300 / CIP 105573 / AG-3a): glyA, Serine hydroxymethyltransferase (Q1J1W0; by sequence model)
- Deinococcus radiodurans (strain ATCC 13939 / DSM 20539 / JCM 16871 / CCUG 27074 / LMG 4051 / NBRC 15346 / NCIMB 9279 / VKM B-1422 / R1): glyA, Serine hydroxymethyltransferase (Q9RYB2; by sequence model)
- Desulfatibacillum aliphaticivorans: glyA, Serine hydroxymethyltransferase (B8FJ72; by sequence model)
- Desulfitobacterium hafniense (strain DSM 10664 / DCB-2): glyA, Serine hydroxymethyltransferase (B8FZ69; by sequence model)
- Desulfitobacterium hafniense (strain Y51): glyA, Serine hydroxymethyltransferase (Q24MM6; by sequence model)
- Desulforamulus reducens (strain ATCC BAA-1160 / DSM 100696 / MI-1) (Desulfotomaculum reducens): glyA, Serine hydroxymethyltransferase (A4J9B1; by sequence model)
- Desulforapulum autotrophicum (strain ATCC 43914 / DSM 3382 / VKM B-1955 / HRM2) (Desulfobacterium autotrophicum): glyA, Serine hydroxymethyltransferase (C0QKX3; by sequence model)
